GRB2 events in EGFR signaling

Organism: Homo sapiens
Source: Reactome R-HSA-179812

Autophosphorylated EGFR tyrosine residues are docking sites for many downstream effectors in EGFR signaling. The adaptor protein GRB2 binds to phosphotyrosine residues in the C-tail of EGFR through its SH2 domain. GRB2 is constitutively associated with SOS, a guanine nucleotide exchange factor of RAS. GRB2 binding to phosphorylated EGFR results in the recruitment of SOS to the plasma membrane where it comes in proximity to RAS. This mechanism has been seen to be the model for RAS activation.
Evidence (PubMed): 11706405, 11498013

Parent pathway: Signaling by EGFR

Steps in order:

Reaction 1: GRB2-1 binds SOS1
GRB2-1 + SOS1 → GRB2-1:SOS1
Location: cytosol
In the cytoplasm of unstimulated cells, SOS1 is found in a complex with GRB2. The interaction occurs between the carboxy terminal domain of SOS1 and the Src homology 3 (SH3) domains of GRB2.
Where:
  GRB2-1:SOS1 = complex of GRB2-1, SOS1
Evidence (PubMed): 8479541
Next: step 2
Leads on, in another pathway, to: GRB2-1:SOS1 binds p-3Y-SHC1 (in SHC-related events triggered by IGF1R); Phosphorylated SHC recruits GRB2:SOS1 (in Interleukin receptor SHC signaling); GRB2-1:SOS1 binds p-Y-SHC (in Signalling to RAS); GRB2-1:SOS1 binds p-Y427-SHC1 (in Insulin receptor signalling cascade); GRB2-1:SOS1 binds p-IRS1,p-IRS2 (in SOS-mediated signalling); GRB2:SOS1 binds to phosphorylated SHC1 in complex with EGFR (in SHC1 events in EGFR signaling)

Reaction 2: GRB2:SOS1 complex binds to EGF:EGFR complex
GRB2-1:SOS1 [cytosol] + EGF-like ligands:p-6Y EGFR dimer [plasma membrane] → GRB2:SOS-EGF-Phospho-EGFR dimer [plasma membrane]
Cytoplasmic target proteins containing the SH2 domain can bind to activated EGFR. One such protein, growth factor receptor-bound protein 2 (GRB2), can bind activated EGFR with its SH2 domain whilst in complex with SOS through its SH3 domain. GRB2 can bind at either Y1092 i.e. Y1068 in the mature protein and/or Y1110 i.e. Y1086 in the mature protein tyrosine autophosphorylation sites on the receptor.
Where:
  EGF-like ligands:p-6Y EGFR dimer = complex of 2 EGF-like ligands, 2 p-6Y-EGFR
  EGF-like ligands = any of EGF, TGFA(40-89), AREG(101-187), EPGN(23-154), BTC(32-111), EREG(63-108), HBEGF(63-148)
  p-6Y-EGFR: with O4'-phospho-L-tyrosine at 1016, O4'-phospho-L-tyrosine at 1069, O4'-phospho-L-tyrosine at 1092, O4'-phospho-L-tyrosine at 1110, O4'-phospho-L-tyrosine at 1172, O4'-phospho-L-tyrosine at 1197
  GRB2:SOS-EGF-Phospho-EGFR dimer = complex of GRB2-1:SOS1, EGF-like ligands:p-6Y EGFR dimer
Evidence (PubMed): 7518560, 7527043
Follows, from another pathway: EGFR autophosphorylation (in Signaling by EGFR); Phosphorylation of EGFR by SRC kinase (in Signaling by EGFR)
Next: step 3
Leads on, in another pathway, to: RAS GEFs promote RAS nucleotide exchange (in RAF/MAP kinase cascade)

Reaction 3: SOS1-mediated nucleotide exchange of RAS (EGF:EGFR:GRB2:SOS1)
p21 RAS:GDP [plasma membrane] + GTP [cytosol] → GDP [cytosol] + p21 RAS:GTP [plasma membrane]
Catalyst: GRB2:SOS-EGF-Phospho-EGFR dimer [plasma membrane], guanyl-nucleotide exchange factor activity (active unit: SOS1)
The guanine nucleotide exchange factor SOS1 interacts with EGFR through the adaptor protein, GRB2. Upon formation of this complex, SOS activates RAS by promoting GDP release and GTP binding.
Where:
  p21 RAS:GDP = complex of GDP, mature p21 RAS
  mature p21 RAS = any of S-Farn-Me-PalmS KRAS4A, S-Farn-Me PalmS NRAS, S-Farn-Me-2xPalmS HRAS, S-Farn-Me KRAS4B
  S-Farn-Me-PalmS KRAS4A: with S-farnesyl-L-cysteine methyl ester at 186, S-palmitoyl-L-cysteine at 180
  S-Farn-Me PalmS NRAS: with S-farnesyl-L-cysteine methyl ester at 186, S-palmitoyl-L-cysteine at 181
  S-Farn-Me-2xPalmS HRAS: with S-farnesyl-L-cysteine methyl ester at 186, S-palmitoyl-L-cysteine at 181, S-palmitoyl-L-cysteine at 184
  S-Farn-Me KRAS4B: with S-farnesyl-L-cysteine methyl ester at 185
  p21 RAS:GTP = complex of GTP, mature p21 RAS
Evidence (PubMed): 8493579

Members (13): AREG, BTC, EGF, EGFR, EPGN, EREG, GRB2, HBEGF, HRAS, KRAS, NRAS, SOS1, TGFA